Organism: Rhodococcus jostii (strain RHA1)

Sub-pathway: L-leucine from 3-methyl-2-oxobutanoate
Step 3 of 4: 3-isopropylmalate dehydrogenase, gene leuB (RHA1_ro06490), UniProt Q0S2H1, EC 1.1.1.85
  (2R,3S)-3-isopropylmalate + NAD(+) = 4-methyl-2-oxopentanoate + CO2 + NADH [RHEA:32271]
  Cofactors: Mg(2+), Mn(2+)
  Location: Cytoplasm
  Function: Catalyzes the oxidation of 3-carboxy-2-hydroxy-4-methylpentanoate (3-isopropylmalate) to 3-carboxy-4-methyl-2-oxopentanoate. The product decarboxylates to 4-methyl-2 oxopentanoate.
  Evidence for the pathway: by sequence model

Pathway: L-leucine biosynthesis (amino-acid biosynthesis) in Rhodococcus jostii (strain RHA1).
